IscR regulon
Thauera sp. MZ1T, RegPrecise 3

Biological process: Iron-sulfur cluster biogenesis
Effector: Iron-sulfur cluster redox state
Regulator family: Rrf2
Regulator locus tag: Tmz1t_2207
Regulog: IscR - Various betaproteobacteria
Regulator type: Transcription factor
Regulation mode: activator (repressor)
Size: 10 genes in 2 operons
Method: comparative genomics reconstruction; positions are relative to the first gene's start codon

Regulated operons:
Operon cysE
  Site: ATAGTCGATTAAAATTCTCGGGAAT at -95 (score 6.1)
  cysE (Tmz1t_2208): Serine acetyltransferase (EC 2.3.1.30)
Operon iscR-iscS1-iscS2-iscU-iscA-hscB-hscA-fdx-yfhJ
  Sites: TTAGTTGACCGTTTTTGTCGGGATC at -103 (score 5.1); ATACTCGACAAAAATGATGGGATAT at -75 (score 5.6)
  iscR (Tmz1t_2207): Iron-sulfur cluster regulator IscR
  iscS1 (Tmz1t_2206): Cysteine desulfurase (EC 2.8.1.7), IscS subfamily
  iscS2 (Tmz1t_2205): Cysteine desulfurase (EC 2.8.1.7), IscS subfamily
  iscU (Tmz1t_2204): Iron-sulfur cluster assembly scaffold protein IscU
  iscA (Tmz1t_2203): Iron binding protein IscA for iron-sulfur cluster assembly
  hscB (Tmz1t_2202): Chaperone protein HscB
  hscA (Tmz1t_2201): Chaperone protein HscA
  fdx (Tmz1t_2200): ferredoxin, 2Fe-2S type, ISC system
  yfhJ (Tmz1t_2199): putative Fe-S cluster assembly protein
